Debrisoquin
Homo sapiens, Comparative Toxicogenomics Database, MeSH D003647

Interactions in context:
- CYP2D6 gene mutant form affects the metabolism of and affects the hydroxylation of Debrisoquin (PMID 11673748)
- CYP2D6 gene mutant form results in decreased metabolism of Debrisoquin (PMID 8946814)
- CYP2D6 gene mutant form results in decreased susceptibility to Debrisoquin (PMID 11673748)
- CYP2D6 gene mutant form results in increased abundance of Debrisoquin metabolite (PMID 11673748)
- CYP2D6 gene polymorphism results in decreased metabolism of Debrisoquin (PMID 6603386)
- CYP2D6 protein affects the metabolism of Debrisoquin (PMID 3577206)
- CYP2D6 protein polymorphism affects the metabolism of Debrisoquin (PMID 11823760)
- CYP2D6 protein results in increased hydroxylation of Debrisoquin (PMID 17470523)
- CYP2D6 protein results in increased metabolism of Debrisoquin (PMID 12464242)
- Paroxetine inhibits the reaction [CYP2D6 gene mutant form results in decreased susceptibility to Debrisoquin] (PMID 11673748)
- Paroxetine inhibits the reaction [CYP2D6 gene mutant form results in increased abundance of Debrisoquin metabolite] (PMID 11673748)
